gamma-Linolenoyl-CoA (cpd01942) in ModelSEED biochemistry

formula C39H60N7O17P3S, charge -4, mass 1024.0; SMILES CCCCC/C=C\C/C=C\C/C=C\CCCCC(=O)SCCNC(=O)CCNC(=O)[C@H](O)C(C)(C)COP(=O)([O-])OP(=O)([O-])OC[C@H]1O[C@@H](n2cnc3c(N)ncnc32)[C@H](O)[C@@H]1OP(=O)([O-])[O-]; InChIKey XZQYPTBYQYZGRU-FHDVEODPSA-J

Synonyms: (6Z,9Z,12Z)-6,9,12-octadecatrienoyl-CoA(4-); (6Z,9Z,12Z)-octadeca-6,9,12-trienoyl-CoA; (6Z,9Z,12Z)-octadecatrienoyl-CoA; 3'-phosphonatoadenosine 5'-{3-[(3R)-3-hydroxy-2,2-dimethyl-4-({3-[(2-{[(6Z,12Z,15Z)-octadeca-6,12,15-trienoyl]sulfanyl}ethyl)amino]-3-oxopropyl}amino)-4-oxobutyl] diphosphate}; 6-cis,9-cis,12-cis-octadecatrienoyl-CoA(4-); 6-cis,9-cis,12-cis-octadecatrienoyl-coenzyme A(4-); GLA-CoA(4-); [5-[(6-amino-9H-purin-9-yl)]-4-hydroxy-2-[[hydroxy-[hydroxy-[3- hydroxy-2,2-dimethyl-3-[2-(2-octadeca-6,9,12- trienoylsulfanylethylcarbamoyl)ethylcarbamoyl]propoxy]- phosphinoyl]oxy-phosphinoyl]oxymethyl]tetrahydrofuran-3-yl] oxyphosphonic acid

KEGG C03035; MetaCyc GAMMA-LINOLENOYL-COA; ChEBI 57363; BiGG lnlncgcoa

Formed in:
- O2 + Linoleoyl-CoA + AH2 <=> 2 H2O + gamma-Linolenoyl-CoA + A (rxn06492, EC 1.14.19.3)
- O2 + Linoleoyl-CoA + Donor-H2 <=> 2 H2O + gamma-Linolenoyl-CoA + Acceptor (rxn17121, EC 1.14.19.3)
- NADH + O2 + H+ + linoleic coenzyme A <=> 2 H2O + NAD + gamma-Linolenoyl-CoA (rxn34624)
- ATP + CoA + Gamolenic acid <=> PPi + AMP + gamma-Linolenoyl-CoA (rxn34755)
- O2 + 2 H+ + Linoleoyl-CoA + 2 FERROCYTOCHROME-B5 <=> 2 H2O + gamma-Linolenoyl-CoA + 2 FERRICYTOCHROME-B5 (rxn43659)
- O2 + 2 H+ + Linoleoyl-CoA + 2 Fe(II)-[cytochrome b5] <=> 2 H2O + gamma-Linolenoyl-CoA + 2 Fe(III)-[cytochrome b5] (rxn52409)
Consumed in:
- H2O + gamma-Linolenoyl-CoA => CoA + H+ + Gamolenic acid (rxn11716, EC 3.1.2.2)
- gamma-Linolenoyl-CoA + ACP <=> CoA + a gamma linolenoyl [acp] (rxn23284)
- H+ + Malonyl-CoA + gamma-Linolenoyl-CoA <=> CoA + CO2 + 3-oxo-dihomo gamma-linolenoyl-CoA (rxn45152)
- H+ + gamma-Linolenoyl-CoA + RH <=> CoA + Gamma-linolenoyl-groups (rxn46725)
- O2 + 2 H+ + gamma-Linolenoyl-CoA + 2 Fe(II)-[cytochrome b5] <=> 2 H2O + Stearidonoyl-CoA + 2 Fe(III)-[cytochrome b5] (rxn51498)
- Cholesterol + gamma-Linolenoyl-CoA <=> CoA + (6Z,9Z,12Z-octadecatrienoyl)-cholesterol (rxn57708)